Kinetic measurements of one enzymatic reaction
Oncorhynchus mykiss: enzyme, GH1 (P01241). Source: Identification and modulation of a growth hormone-binding protein in rainbow trout (Oncorhynchus mykiss) plasma during seawater adaptation (PMID 9679093).
  forward direction; tissue plasma
Oncorhynchus mykiss: enzyme, gh2 (P20332). Source: Identification and modulation of a growth hormone-binding protein in rainbow trout (Oncorhynchus mykiss) plasma during seawater adaptation (PMID 9679093).
  forward direction; tissue plasma

Reaction: Growth hormone + Growth hormone binding protein <-> Receptor-ligand complex (SABIO-RK)